suillin
Homo sapiens, Comparative Toxicogenomics Database, MeSH C061636

Suillin results in increased expression of protein:
- BAD, FADD, FAS (PMID 19616521)

Suillin results in decreased expression of protein:
- BID (PMID 19616521)

Suillin affects the localization of protein:
- CYCS (PMID 19616521)

Interactions in context:
- suillin results in increased cleavage of and results in increased activity of CASP3 protein (PMID 19616521)
- suillin results in increased cleavage of and results in increased activity of CASP8 protein (PMID 19616521)
- suillin results in increased cleavage of and results in increased activity of CASP9 protein (PMID 19616521)
